EC 4.3.2.3, ureidoglycolate lyase (SABIO-RK enzyme)
Other names: (S)-ureidoglycolate urea-lyase (glyoxylate-forming); ureidoglycolatase; ureidoglycolase; ureidoglycolate hydrolase; (S)-ureidoglycolate urea-lyase
Class: Lyases > Carbon-nitrogen lyases > Amidine-lyases

Reactions measured:
- (-)-Ureidoglycolate <-> Urea + Glyoxylate
- (S)-Cinnamoyl-alpha-hydroxyglycine <-> Glyoxylate + Cinnamamide
- 1-Naphthylacetyl-alpha-hydroxyglycine <-> Glyoxylate + 1-Naphthaleneacetamide
- 4'-Methoxyphenylacetyl-alpha-hydroxyglycine <-> Glyoxylate + 4'-Methoxyphenylacetamide
- (S)-Benzoyl-alpha-hydroxyglycine <-> Glyoxylate + Benzamide
- 3-Phenylpropionyl-alpha-hydroxyglycine <-> Glyoxylate + 3-Phenylpropanamide
- Phenylacetyl-alpha-hydroxyglycine <-> Glyoxylate + Phenylacetamide
- 4'-Nitrophenylacetyl-alpha-hydroxyglycine <-> Glyoxylate + Nitrophenylacetamide